NEL1 (SGD:S000001077)
GO-CAM causal activity model. Organism: Saccharomyces cerevisiae S288C.

Annotated activities:
- NEL1 has GTPase activator activity; input SAR1 [direct assay: PMID 24947508]
- NEL1 has no recorded biological process [no data found: GO_REF:0000015]
- NEL1 has zinc ion binding [automatically integrated combinatorial: PMID 30358795]
Other statements:
- NEL1 (located in cytosol) [direct assay: PMID 24947508]